Caption: The biogenesis pathways and components of PDVLNs. The biogenesis pathways of PDVLNs in plant cells: (i) the multivesicular bodies (MVBs) pathway; (ii) the vacuolar pathway; (iii) the exocyst-positive organelle (EXPO) pathway. EXPO, exocyst-positive organelle, MVBs, multivesicular bodies
Paper: Plant-Derived Vesicle-like Nanoparticles for Cancer Therapy: From Drug Delivery to Combined Immunotherapy. Jinying Zhang, et al. Antioxidants (Basel). 2026 Mar;15(3). PMC13024583, F1
Pathway figure: Biogenesis pathways and components of PDVLNs
